4,7,10,13,16,19-docosahexaenoic acid ethyl ester
Rattus norvegicus, Comparative Toxicogenomics Database, MeSH C067518

Effects on cell and tissue processes:
- [Sodium Fluoride affects metabolic process] which results in increased abundance of 4,7,10,13,16,19-docosahexaenoic acid ethyl ester, in Serum (PMID 34089294)
